# T-box(Ser) regulon

Organism: Clostridium kluyveri DSM 555
Source: RegPrecise 3
Regulator type: RNA regulatory element
Size: 2 genes in 1 operons
Method: comparative genomics reconstruction; positions are relative to the first gene's start codon

Regulated operons:
- yurG-serA. Element: ATATTGTCTTATGAA... at -299 (score 107.3). Genes: yurG (CKL_3817): Serine--pyruvate aminotransferase (EC 2.6.1.51); serA (CKL_3816): D-3-phosphoglycerate dehydrogenase (EC 1.1.1.95).

Biological process: Amino acid metabolism
Effector: Ser-tRNA
Regulator family: RF00230
Regulog: T-box(Ser) - Clostridiaceae
